Rin1 (Ras and Rab interactor 1)
Mus musculus, PhosphoSitePlus regulatory sites

Protein type: GEF; GEF, Rab
UniProt: Q921Q7

Modified sites with a known effect (3):
- Y35 phosphorylation: KPSTDPLyDTPDTRG | function: molecular association, regulation | protein binding: Arg (induced) | PMID 15886098
- Y120 phosphorylation: PSFVSSHyIEESTGG | function: molecular association, regulation | protein binding: Arg (induced) | PMID 15886098
- Y147 phosphorylation: LVQLICGyCRTRAIH | function: molecular association, regulation | protein binding: Arg (induced) | PMID 15886098
